Reaction: H2O + O2 + 2-Aminopurine ribonucleoside <-> H2O2 + 2-Amino-7,9-dihydropurin-8-one ribonucleoside (SABIO-RK)
MetaNetX Reaction: MNXR130888

Bos taurus: xanthine oxidase (EC 1.17.3.2), XDH (P80457). Source: Xanthine oxidase from human liver: purification and characterization (PMID 3010873).
  O2 + H2O + 2-Aminopurine ribonucleoside => 2-Amino-7,9-dihydropurin-8-one ribonucleoside + H2O2; tissue milk; rate law Michaelis-Menten; pH 6.8, 37 °C; Km(2-Aminopurine ribonucleoside) 0.004 ± 0.00052 M, Vmax 3.05e-05 ± 1.533e-06 mol s^-1 g^-1
Homo sapiens: xanthine oxidase (EC 1.17.3.2), XDH (P47989). Source: Xanthine oxidase from human liver: purification and characterization (PMID 3010873).
  O2 + 2-Aminopurine ribonucleoside + H2O => H2O2 + 2-Amino-7,9-dihydropurin-8-one ribonucleoside; tissue liver; rate law Michaelis-Menten; pH 6.8, 37 °C; Km(2-Aminopurine ribonucleoside) 0.00089 ± 0.000116 M, Vmax 3.15e-06 ± 1.583e-07 mol s^-1 g^-1